Regulon: LexA regulon
Organism: Bacillus cereus ATCC 14579
Source: RegPrecise 3
Regulator type: Transcription factor
Regulation mode: repressor
Size: 13 genes in 8 operons
Method: comparative genomics reconstruction; positions are relative to the first gene's start codon
Biological process: SOS response
Effector: DNA damage
Regulator family: LexA
Regulator locus tag: BC3690
Regulog: LexA - Bacillales

Regulated operons:
- yneB-ynzC. Site: ACAAACATAAGTTCGA at -75 (score 5.2). Genes: yneB (BC3689): Site-specific recombinase, DNA invertase; ynzC (BC3688): Hypothetical protein.
- uvrC. Site: AAGAACGTATGTTGGG at -83 (score 4.1). Genes: uvrC (BC4520): Excinuclease ABC subunit C.
- uvrB-uvrA. Site: CCGAATATCTGTTCGT at -86 (score 4.9). Genes: uvrB (BC5168): Excinuclease ABC subunit B; uvrA (BC5167): Excinuclease ABC subunit A.
- ruvA-ruvB. Site: GAGAACATTTGTTGGG at -85 (score 4). Genes: ruvA (BC4415): holliday junction DNA helicase, subunit A; ruvB (BC4414): holliday junction DNA helicase, subunit B.
- recA. Site: TCGAATAAATGTTCGA at -85 (score 5.1). Genes: recA (BC3779): Recombination protein A.
- parE-parC. Site: AGAAACATATGTTCTG at -44 (score 4.6). Genes: parE (BC3597): Topoisomerase IV subunit B (EC 5.99.1.-); parC (BC3596): Topoisomerase IV subunit A (EC 5.99.1.-).
- lexA. Site: TCGAACTTATGTTTGT at -70 (score 5.2). Genes: lexA (BC3690): SOS-response transcriptional repressor.
- addB-addA. Site: GCAAACTAACGTTCGT at -40 (score 4.5). Genes: addB (BC1137): ATP-dependent deoxyribonuclease (subunit B); addA (BC1138): ATP-dependent deoxyribonuclease (subunit A).
